Reaction: NAD+ + H2O + (Z)-2-Methyl-5-isopropylhexa-2,5-dienal <-> NADH + H+ + cis-2-Methyl-5-isopropylhexa-2,5-dienoic acid (SABIO-RK)